MNXR195011: tRNA uracil 4-sulfurtransferase

Reaction: adenylated tRNA (U8) (MNXM1137338) + diphosphate (MNXM11) = ATP (MNXM3) + tRNA (MNXM91319)
Not balanced or not checked.
EC numbers: 2.8.1.4 (tRNA uracil 4-sulfurtransferase)

The same reaction in each source database:
- SABIO-RK 15590: ATP + tRNA = Diphosphate + adenylated tRNA (U8)
